Category: Motor neurons
Organism: Homo sapiens
Source: UniProt tissue, tissue

Members (6):
BSCL2, CPT1C, DAO, NAIP, NRG1, SRR